Pathway figure: Autophagy process and regulation of ATG proteins by PTMs
Paper: Chemical Biology of Autophagy-Related Proteins With Posttranslational Modifications: From Chemical Synthesis to Biological Applications. Yu Luo, et al. Front Chem. 2020;8:233. PMC7145982, Figure 1
Possible Homo sapiens genes, matched automatically to the figure's text: ATG5, ATG7, ATG10, ATG12, ALG12, ATG3, UVRAG, ATG13, ULK1, ULK2, ATG101, PINK1, VDAC1

Caption: Overview of autophagy process and regulation of ATG proteins by PTMs. Autophagy is a lysosomal degradation pathway that sequesters and engulfs cytoplasmic targets. The induction of autophagy is initiated by ULK complex which contains ULK1/2, autophagy-related (ATG) 13, focal adhesion kinase family interacting protein of 200 kDa (FIP200), and ATG101. The PI3KIII complex containing Beclin1, ATG14L, vacuolar protein sorting (VPS) 34, and vacuolar protein sorting 15 (VPS15) is activated by ULK1 initiates formation of phagophore. Two ubiquitin-like (Ubl) conjugation systems (Atg12 conjugation system and LC3 lipidation system) mediate the elongation and closure of the autophagosome. The maturation of the autophagosome and the fusion with the lysosome are mediated by the PI3KIII complex containing Beclin1, UV radiation resistance-associated gene product (UVRAG), vacuolar protein sorting (VPS) 34, and vacuolar protein sorting 15 (VPS15). Autophagy receptor, such as p62, specifically recognizes ubiquitinated substrates and binds to LC3-PE. In mitophagy, PINK1 is stabilized on the outer mitochondrial membrane and activated by autophosphorylation, triggering Parkin recruitment and activation. Then mitochondrial surface proteins, such as voltage-dependent anion-selective channel protein 1 (VDAC1) and mitofusins (MFN1/2) are ubiquitinated by Parkin, modulating mitochondrial dynamics. The PTMs including phosphorylation (P), acetylation (Ac), ubiquitination (Ub) and sumoylation (SUMO) are shown on ATG proteins. PTMs that positively regulate the autophagy process are in green, and those that negatively regulate the autophagy process are in red.
